Ly9
Organism: Mus musculus
Protein name: T-lymphocyte surface antigen Ly-9

Ligands in cell-cell communication lists:
Ly9 (T-lymphocyte surface antigen Ly-9): listed by ConnectomeDB2025; PMID 15905546